Under carboxylated clotting factors will not assemble on cell surfaces to form clot, Failure of secondary hemostasis leads to Failure in vascular repair mechanisms, Unresolved blood loss (hemorrhage)
Key event relationship 1168, AOP-Wiki
Upstream event: Under carboxylated clotting factors will not assemble on cell surfaces to form clot, Failure of secondary hemostasis
Downstream event: Failure in vascular repair mechanisms, Unresolved blood loss (hemorrhage)

Part of:
- Anticoagulant rodenticide inhibition of vitamin K epoxide reductase resulting coagulopathy and hemorrhage (AOP 187)